Curated chemical-gene interactions, Comparative Toxicogenomics Database
Organism: Mus musculus

The compound results in decreased expression of mRNA:
- Acsl1, Cebpa, Fabp4, Fas, Lep, Lipe, Lpl, Plin1, Pparg, Srebf1 (PMID 19520133)

The compound results in decreased expression of protein:
- Cebpa, Pparg, Srebf1 (PMID 19520133)

Compound: glucosamine 6-O-sulfate (MeSH C046905)
